UreR regulon
Ralstonia eutropha H16, RegPrecise 3

Regulator family: GntR/Others
Regulator locus tag: H16_B2456
Regulog: UreR - Ralstonia
Regulator type: Transcription factor
Size: 10 genes in 5 operons
Method: comparative genomics reconstruction; positions are relative to the first gene's start codon

Regulated operons:
- ureR. Sites: ACTGGTCTGACCAGT at -181 (score 5.9); AATTATCAGACCAGT at -119 (score 3.9). Genes: ureR (H16_B2456): Transcriptional regulator, GntR family.
- h16_B2466-h16_B2465-h16_B2464-h16_B2463-h16_B2462. Sites: ACTGGTCATACCAGT at -61 (score 5.7); ACCAGTATGACCAGA at -52 (score 4.5). Genes: h16_B2466 (H16_B2466): ABC-type transporter, periplasmic component: PepT family; h16_B2465 (H16_B2465): ABC-type transporter, permease component: PepT family; h16_B2464 (H16_B2464): ABC-type transporter, permease component: PepT family; h16_B2463 (H16_B2463): ABC-type transporter, duplicated ATPase domains:PepT family; h16_B2462 (H16_B2462): Putative MFS transporter.
- aimE. Site: ACTGGTCATACCAGT at -71 (score 5.7). Genes: aimE (H16_B2459): aliphatic amidase.
- h16_B2458. Site: ACTGGTATGACCAGT at -41 (score 5.7). Genes: h16_B2458 (H16_B2458): outer membrane protein (porin).
- ureH-dctA. Sites: ACTGGTCTGATAATT at -119 (score 3.9); ACTGGTCAGACCAGT at -57 (score 5.9). Genes: ureH (H16_B2455): Ureidoglycolate hydrolase (EC 3.5.3.19); dctA (H16_B2454): C4-dicarboxylate transporter.
